Glutamate receptor ionotropic

Organism: Homo sapiens

Transport:
Calcium: Neuron, Extracellular Space => Neuron, Cytoplasm; transporter in Neuron, Cell Membrane
Calcium: Extracellular Space => Cytoplasm (Active); transporter in Membrane
Calcium: Extracellular Space <= Cytoplasm (Active); transporter in Membrane

Subunits:
Glutamate [NMDA] receptor subunit zeta-1 (GRIN1, UniProt Q05586). NMDA receptor subtype of glutamate-gated ion channels with high calcium permeability and voltage-dependent sensitivity to magnesium. Mediated by glycine. This protein plays a key role in synaptic plasticity, synaptogenesis, excitotoxicity, memory acquisition and learning. It mediates neuronal functions in glutamate neurotransmission. Is involved in the cell surface targeting of NMDA receptors
Glutamate [NMDA] receptor subunit epsilon-1 (GRIN2A, UniProt Q12879). NMDA receptor subtype of glutamate-gated ion channels possesses high calcium permeability and voltage-dependent sensitivity to magnesium. Activation requires binding of agonist to both types of subunits
Glutamate [NMDA] receptor subunit 3A (GRIN3A, UniProt Q8TCU5). NMDA receptor subtype of glutamate-gated ion channels with reduced single-channel conductance, low calcium permeability and low voltage-dependent sensitivity to magnesium. Mediated by glycine. May play a role in the development of dendritic spines. May play a role in PPP2CB-NMDAR mediated signaling mechanism